# xylan degradation locus of Caldicellulosiruptor bescii DSM 6725 (PUL0695)

Experimentally studied polysaccharide utilization locus (dbCAN-PUL).
Substrate: xylan
Direction: degradation
Organism: Caldicellulosiruptor bescii DSM 6725
Genome: NC_012034, 697213-703783
Loci: ATHE_RS03060-ATHE_RS03080 (Athe_0614-Athe_0618)
Evidence: recombinant protein expression, SDS-PAGE, HPLC
PMID: 36218355+34060910
CAZyme families: CBM22|CBM22|GH10

Genes in order:

ATHE_RS03060, 1-1308 (+): signal transduction protein, SBP_bac_1
ATHE_RS03065, 1440-2330 (+): transporter, TC 3.A.1.1.4
ATHE_RS03070, 2368-3195 (+): transporter, TC 3.A.1.1.18
ATHE_RS03075, 3288-4487 (+): transcription factor, Fe_dep_repress,DBD-SUPERFAMILY + 0043935
ATHE_RS03080, 4502-6571 (+): CAZyme, CBM22 + CBM22 + GH10